MCM3 (Homo sapiens): relations recorded in Comparative Toxicogenomics Database
Pathway Commons computed the links between genes from records about chemicals. Many just mean that two genes share a chemical or a treatment in the cited papers.

MCM3 has its expression controlled by FGF2 [PMID 37664457]; NAT10 [PMID 35877022]; PIK3CA [PMID 20453058]; TP53 [PMID 15016801].
MCM3 has its state changed by OGA.
MCM3 is affected by 1-chloro-2,4-dinitrobenzene; 14-Deoxy-11,12-didehydroandrographolide [PMID 22101062]; 17beta-estradiol [PMID 19167446, 20049119, 22494775]; 2,3,7,8-tetrachlorodibenzodioxine [PMID 21570461, 22574217, 26377647]; 3,3',5,5'-tetrabromobisphenol A [PMID 31675489]; 5-fluorouracil [PMID 16709241]; AM-251 [PMID 16500647]; CGP 52608 [PMID 28238834]; Copper [PMID 20971185, 30911355]; Delta(9)-tetrahydrocannabinol [PMID 18454173]; Enterolactone [PMID 19167446]; FR900359 [PMID 37730182]; GW 3965 [PMID 31437187]; Glyphosate [PMID 31295307]; N(alpha)-methyl-L-tryptophan [PMID 31054353]; Nonylphenol [PMID 33516137]; Resveratrol [PMID 19167446]; Silver [PMID 26014281]; acrylamide [PMID 32763439]; aflatoxin B1 [PMID 19770486, 21641981, 22100608, 23630614]; all-trans-retinoic acid [PMID 16054129, 33167477]; aminoglutethimide [PMID 26102013]; aristolochic acid A [PMID 33212167]; azathioprine [PMID 22623647]; belinostat [PMID 19606018].
MCM3 is affected by benzo[a]pyrene [PMID 19770486, 20064835, 20713471, 26001963, 32234424, 33411230]; benzo[a]pyrene diol epoxide I [PMID 20382639]; bis(2-chloroethyl) sulfide [PMID 19845377, 25102026]; bisphenol A [PMID 22494775, 25181051, 29275510, 30816183, 30903817, 31675489 and 6 more]; calcitriol [PMID 21592394]; cannabidiol [PMID 36519830]; carbamazepine [PMID 25979313]; chelator [PMID 30911355]; chlorpromazine [PMID 15924885]; cisplatin [PMID 27594783]; cobalt dichloride [PMID 19320972, 19376846]; copper(II) sulfate [PMID 19549813]; coumestrol [PMID 19167446]; cyclosporin A [PMID 20106945, 21632981, 25562108]; decabromodiphenyl ether [PMID 31675489]; deguelin [PMID 33512557]; dioxygen [PMID 26516004]; enzyme inhibitor [PMID 23301498]; hydrogen peroxide [PMID 23410634]; ivermectin [PMID 32959892]; lead(0) [PMID 19921347, 28903495]; menadione [PMID 20044591, 23410634]; nickel atom [PMID 23195993]; paracetamol [PMID 22230336]; parathion [PMID 17390078].
MCM3 is affected by perfluorooctanoic acid [PMID 26879310]; phenobarbital [PMID 19136022, 19159669]; picoxystrobin [PMID 33512557]; piroxicam [PMID 21858171]; quercetin [PMID 23727915]; ribonucleotide; rotenone [PMID 33512557]; silver(1+) nitrate [PMID 22831968]; sodium arsenite [PMID 28595984, 34032870]; sunitinib [PMID 31533062]; tert-butyl hydroperoxide [PMID 15336504, 23410634]; testosterone [PMID 21592394]; thapsigargin [PMID 22378314]; trichostatin A [PMID 19606018, 23770000]; troglitazone [PMID 19140230]; tunicamycin [PMID 22378314]; urethane [PMID 28818685].
MCM3 is in a complex with RORA.